GIR2 (SGD:S000002559)
GO-CAM causal activity model. Organism: Saccharomyces cerevisiae S288C.

Annotated activities:
- GIR2 acts in cytoplasmic translation [genetic interaction: PMID 21076151]
- GIR2 acts in cellular response to amino acid starvation [genetic interaction, mutant phenotype: PMID 23899355]
- GIR2 has protein binding; input RBG2 [physical interaction: PMID 23899355]
Other statements:
- GIR2 (located in cytoplasm) [high throughput direct assay: PMID 14562095]